ROSALIND
Organism: Homo sapiens
Type: Gene Ontology causal activity model

Activities:
1. antioxidant activity, enabled by URS0000A7740F_9606 [PMID 39294440]
   occurs in: mitochondrial matrix [PMID 39294440]
   part of: removal of superoxide radicals [PMID 39294440]
2. mitochondrial ribosome binding, enabled by URS0000A7740F_9606 [PMID 39294440]
   input: MRPL38 [PMID 39294440]
   occurs in: mitochondrial matrix [PMID 39294440]

Gene products: MRPL38, URS0000A7740F_9606